Organism: Homo sapiens

Ligands in cell-cell communication lists:
1. ARF6 (ADP-ribosylation factor 6): listed by CellTalkDB, LIANA consensus; PMID 30944160
2. APP (Amyloid-beta precursor protein): listed by CellTalkDB; PMID 16797788

Receptor: PLD1
Protein name: Phospholipase D1